One subsystem of iSFxv_1172, a genome-scale metabolic model of Shigella flexneri 2002017: 9 reactions and 8 genes.

reaction | equation | compartment | EC | gene rule | PMID
4 hydroxyphenylacetate 3 monooxygenase nadh | 4-Hydroxyphenylacetate + H+ + Nicotinamide adenine dinucleotide - reduced + O2 -> 3-4-Dihydroxyphenylacetate + H2O + Nicotinamide adenine dinucleotide | cytosol | 1.14.14.9 | SFxv_4767 or hpaB | -
3 4 dihydroxyphenylacetate 2 3 dioxygenase | 3-4-Dihydroxyphenylacetate + O2 -> 2-Hydroxy-5-carboxymethylmuconate-Semialdehyde + H+ | cytosol | 1.13.11.15 | SFxv_4776 | -
4 carboxy 2 hydroxymuconate 6 semialdehyde dehydrogenase | 2-Hydroxy-5-carboxymethylmuconate-Semialdehyde + H2O + Nicotinamide adenine dinucleotide -> 5-Carboxymethyl-2-hydroxymuconate + 2 H+ + Nicotinamide adenine dinucleotide - reduced | cytosol | 1.1.1.312, 1.2.1.60 | SFxv_4777 | -
5 carboxymethyl 2 hydroxymuconate delta isomerase | 5-Carboxymethyl-2-hydroxymuconate -> 5-Carboxy-2-oxohept-3-enedioate | cytosol | 5.3.3.10 | SFxv_4775 | -
5 carboxy 2 oxohept 3 enedioate decarboxylation | 5-Carboxy-2-oxohept-3-enedioate + H+ -> 2-Hydroxyhepta-2-4-dienedioate + CO2 | cytosol | - | SFxv_4778 | -
2hh24dd hydratase | 2-Hydroxyhepta-2-4-dienedioate + H2O -> 4-Hydroxy-2-ketopimelate | cytosol | - | SFxv_4774 | -
4h2kpi Lyase | 4-Hydroxy-2-ketopimelate -> Pyruvate + Succinic semialdehyde | cytosol | 4.1.2.52 | SFxv_4773 | -
4 hydroxyphenylacetate 3 monooxygenase FADH2 | 4-Hydroxyphenylacetate + Flavin adenine dinucleotide reduced + O2 -> 3-4-Dihydroxyphenylacetate + Flavin adenine dinucleotide oxidized + H2O | cytosol | 1.14.14.9 | hpaB | -
FAD reductase | Flavin adenine dinucleotide oxidized + H+ + Nicotinamide adenine dinucleotide - reduced -> Flavin adenine dinucleotide reduced + Nicotinamide adenine dinucleotide | cytosol | 1.5.1.37, 1.5.1.36, 1.5.1.45 | SFxv_4767 | -

Subsystem: 4 hydroxyphenylacetate catabolism